SUMO1: innate immunity interactions
Curated in InnateDB. Organism: Homo sapiens.

SUMO1 physically associates with PTGS2 (physical association). anti bait coimmunoprecipitation, epithelial cell, ovary adenocarcinoma cell line, PMID 21187340